Pathway: heme O biosynthesis
Organism: Renibacterium salmoninarum (strain ATCC 33209 / DSM 20767 / JCM 11484 / NBRC 15589 / NCIMB 2235)

Class: Porphyrin-containing compound metabolism

Sub-pathway: heme O from protoheme
Step 1 of 1: Protoheme IX farnesyltransferase, gene ctaB (RSal33209_2245), UniProt A9WT38, EC 2.5.1.141
  heme b + (2E,6E)-farnesyl diphosphate + H2O = Fe(II)-heme o + diphosphate [RHEA:28070]
  Location: Cell membrane; Multi-pass membrane protein
  Function: Converts heme B (protoheme IX) to heme O by substitution of the vinyl group on carbon 2 of heme B porphyrin ring with a hydroxyethyl farnesyl side group.
  Evidence for the pathway: by sequence model
